Automatic matches of the figure's words to Homo sapiens gene names (unchecked): ROBO1, ENAH, SRGAP2, SRGAP2C

Caption: The diagram depicts the effects of SRGAP2C, SRGAP2, and ENAH that have been reported on cell motility in the Slit-Robo pathway. ENAH and SRGAP2 receive signaling from SLIT/ROBO that results in the suppression of cell motility. SRGAP2C inhibits the function of SRGAP2. The percent of Sleeping Beauty induced primary tumors with a transposon insertion in a given gene are listed next to its protein product in the diagram. Insertions were found in animals with and without a Trp53 deficient background in addition to transposon mutagenesis (n = 28/119). Four primary tumors had a transposon insertion in more than one gene.
Paper: Slit-Robo GTPase-Activating Protein 2 as a metastasis suppressor in osteosarcoma. Tracy A. Marko, et al. Sci Rep. 2016;6:39059. PMC5155223, Figure 6
Pathway figure: Slit-Robo GTPase-Activating Protein 2 as a metastasis suppressor in osteosarcoma
